ASCC1 (activating signal cointegrator 1 complex subunit 1)
Signalling relations curated in SPIKE. Organism: Homo sapiens.

- Interacts with: PLSCR1 (IP) [PMID 16713569]